Drug: Trecovirsen sodium (USAN)
KEGG drug D06207

## Properties
- Type: Antisense oligonucleotide

## Efficacy
- Antiviral, Translation inhibitor

## Targets
- HIV gag (mRNA)

## Pathways of the targets
- Viral genome structure (ko03230)
- Viral life cycle - HIV-1 (ko03250)

## Classification
- Antimicrobials > Antivirals > Polyprotein cleavage inhibitor > HIV gag antisense

## Cross-references
- CAS: 170274-79-0
- PubChem: 47207865
